Paclitaxel
Gallus gallus, Comparative Toxicogenomics Database, MeSH D017239

Effects on cell and tissue processes:
- andrographolide promotes the reaction [Paclitaxel results in increased negative regulation of angiogenesis], in Chick Embryo, Chorioallantoic Membrane (PMID 34000264)
- anethole promotes the reaction [Paclitaxel results in increased negative regulation of angiogenesis], in Chick Embryo, Chorioallantoic Membrane (PMID 34000264)
- Paclitaxel promotes the reaction [andrographolide results in increased negative regulation of angiogenesis], in Chick Embryo, Chorioallantoic Membrane (PMID 34000264)
- Paclitaxel promotes the reaction [anethole results in increased negative regulation of angiogenesis], in Chick Embryo, Chorioallantoic Membrane (PMID 34000264)
- Paclitaxel promotes the reaction [Silybin results in increased negative regulation of angiogenesis], in Chick Embryo, Chorioallantoic Membrane (PMID 34000264)
- Paclitaxel results in increased negative regulation of angiogenesis, in Chick Embryo, Chorioallantoic Membrane (PMID 34000264)
- Silybin promotes the reaction [Paclitaxel results in increased negative regulation of angiogenesis], in Chick Embryo, Chorioallantoic Membrane (PMID 34000264)
- Paclitaxel results in decreased neuron projection extension, in Spinal Cord, Cells, Cultured (PMID 9497005)
